A KEGG ortholog group

[Functional classification]
KEGG Orthology (KO) > Brite Hierarchies > Protein families: genetic information processing > Chaperones and folding catalysts
Enzymes > 5. Isomerases > 5.2  cis-trans-Isomerases > 5.2.1  cis-trans Isomerases (only sub-subclass identified to date) > 5.2.1.8  peptidylprolyl isomerase
Chaperones and folding catalysts > Protein folding catalysts > Peptidyl prolyl isomerase > FKBP

This ortholog is FK506-binding protein 1.
KEGG ortholog K09568
Symbol: FKBP1
EC: 5.2.1.8

[Genes in model organisms]
Homo sapiens (human): FKBP1A, FKBP1B, FKBP1C
Mus musculus (house mouse): Fkbp1a, Fkbp1b
Drosophila melanogaster (fruit fly): Fkbp12
Caenorhabditis elegans (nematode): fkb-2
Saccharomyces cerevisiae (budding yeast): FPR1
Rattus norvegicus (rat): Fkbp1a, Fkbp1b
Danio rerio (zebrafish): fkbp1aa, fkbp1b, fkbp1ab
Schizosaccharomyces pombe (fission yeast): fkh1

[Cross-references]
GO: 0005528

[References]
Standaert RF et al. Molecular cloning and overexpression of the human FK506-binding protein FKBP. Nature 346:671-4 (1990) PMID:1696686
Yamaguchi T et al. FKBP12 functions as an adaptor of the Smad7-Smurf1 complex on activin type I receptor. J Mol Endocrinol 36:569-79 (2006) doi:10.1677/jme.1.01966
